Genetic Susceptibility to Lymphoma
PMC2819165

Automatic matches of the figure's words to Homo sapiens gene names (unchecked): TLR4, NFKBIA, IL10, IL10RA, TNF, LEP, IL6, SOD2, CCND1, BCL2L1, CCND2
